Protoporphyrin-IX biosynthesis in Limosilactobacillus reuteri subsp. reuteri (strain JCM 1112) (Lactobacillus reuteri)

Class: Porphyrin-containing compound metabolism

Sub-pathway: 5-aminolevulinate from L-glutamyl-tRNA(Glu)
Step 1 of 2: Glutamyl-tRNA reductase, gene hemA (LAR_1591), UniProt B2G9H5, EC 1.2.1.70
  (S)-4-amino-5-oxopentanoate + tRNA(Glu) + NADP(+) = L-glutamyl-tRNA(Glu) + NADPH + H(+) [RHEA:12344]
  Evidence for the pathway: by sequence model
Step 2 of 2: Glutamate-1-semialdehyde 2,1-aminomutase, gene hemL (LAR_1588), UniProt B2G9H2, EC 5.4.3.8
  (S)-4-amino-5-oxopentanoate = 5-aminolevulinate [RHEA:14265]
  Cofactors: pyridoxal 5'-phosphate
  Location: Cytoplasm
  Evidence for the pathway: by sequence model

Sub-pathway: coproporphyrinogen-III from 5-aminolevulinate
Step 2 of 4: Porphobilinogen deaminase, gene hemC (LAR_1590), UniProt B2G9H4, EC 2.5.1.61
  4 porphobilinogen + H2O = hydroxymethylbilane + 4 NH4(+) [RHEA:13185]
  Cofactors: dipyrromethane
  Evidence for the pathway: by sequence model
